EC 2.6.1.42: branched-chain-amino-acid transaminase (BRENDA) (part 3 of 12)
Reaction: L-leucine + 2-oxoglutarate = 4-methyl-2-oxopentanoate + L-glutamate
Application in Homo sapiens: medicine (levels of branched-chain aminotransferase-1 transcripts are significantly decreased on the polysomes of lymphoblastoid cell lines derived from Diamond-Blackfan anemia patients and translation of BCAT1 protein is especially impaired in cells with small ribosomal protein gene mutations. This effect may be due in part to the unusually long 5'UTR of the BCAT1 transcript) [Pereboom 2014]; medicine (a fusion protein of AGT with the membrane-penetrating Tat peptide shows subtle active site conformational changes as compared with untagged AGT, but retains a significant transaminase activity. Active Tat-AGT can be successfully delivered to a mammalian cellular model of primary hyperoxaluria type I consisting of chinese hamster ovary cells expressing glycolate oxidase. The intracellular transduced Tat-AGT makes the cells able to detoxify endogenously produced glyoxylate to an extent similar to that of cells stably expressing AGT) [Roncador 2013]; medicine (heterogeneous BCAT2 gene mutations R170Q and E264K, found in a 25-year-old patient presenting with headache complaints and mild memory impairment for about six years. The two BCAT2 gene mutations result in decreased BCAT2 enzyme activity. After treatment with vitamin B6, the levels of branched chain amino acids, especially valine are remarkably decreased and brain symmetric white matter abnormal signals are improved) [Wang 2015]; drug development (the enzyme mutant BCAT2 T186R is a precision drug target in glioblastoma (GBM)) [Anderson 2017]
Names used in Homo sapiens: BCAA aminotransferase [Schadewaldt 1995, Brosnan 2006]; BCAA-AT [Schadewaldt 1995]; BCATc [Hutson 1998, Conway 2000, Cooper 2003, Hu 2006, Caballero 2009, Conway 2020]; BCATm [Hutson 1998, Conway 2000, Cooper 2003, Conway 2020, Borthwick 2016]; BcaT [Cooper 2002, Conway 2003, Yennawar 2006, Brosnan 2006, Hutson 2009, Conway 2020]; hBCATm [Conway 2003, Herbert 2020]; branched chain aminotransferase [Yennawar 2006]; BCATc (cytosolic isoform) [Conway 2008]; branched-chain aminotransferase [Conway 2008, Hutson 2009, Coles 2012, Herbert 2020, Conway 2020]; branched-chain amino acid aminotransferase [Caballero 2009]; branched chain aminotransferase, cytosolic isoform [Hull 2012]; branched chain aminotransferase, mitochondrial isoform [Hull 2012]; BCAT1 [Pereboom 2014, Conway 2020, Zhang 2017]; AGT [Roncador 2013]; Bcat2 [Wang 2015, Herbert 2020, Conway 2020, Anderson 2017]; hBCAT [Herbert 2020]; branched-chain amino acid transaminase 1 [Zhang 2017]; branched-chain amino acid aminotransferase 2 [Anderson 2017]; mitochondrial branched chain aminotransferase [Borthwick 2016]

Protein in Solanum lycopersicum: cv. M82 [Kochevenko 2012]; studied in [Maloney 2010]
Substrates and products in Solanum lycopersicum: 3-methyl-2-oxobutanoic acid + L-glutamate -> L-valine + 2-oxoglutarate [Kochevenko 2012]; 3-methyl-2-oxopentanoic acid + L-glutamate -> L-isoleucine + 2-oxoglutarate [Kochevenko 2012]; 4-methyl-2-oxopentanoic acid + L-glutamate -> L-leucine + 2-oxoglutarate [Kochevenko 2012]; L-isoleucine + 2-oxoglutarate -> L-glutamate + 3-methyl-2-oxopentanoate [Kochevenko 2012]; L-leucine + 2-oxoglutarate -> L-glutamate + 4-methyl-2-oxopentanoate [Kochevenko 2012]; L-valine + 2-oxoglutarate -> L-glutamate + 3-methyl-2-oxobutanoate [Kochevenko 2012]; L-isoleucine + 2-oxoglutarate <=> 3-methyl-2-oxopentanoic acid + L-glutamate [Maloney 2010]; L-leucine + 2-oxoglutarate <=> 4-methyl-2-oxopentanoic acid + L-glutamate [Maloney 2010]; L-valine + 2-oxoglutarate <=> 3-methyl-2-oxobutanoic acid + L-glutamate [Maloney 2010]
KM in Solanum lycopersicum: 0.24 mM for L-leucine (pH not specified in the publication, 25°C) [Kochevenko 2012]; 0.31 mM for L-isoleucine (pH not specified in the publication, 25°C) [Kochevenko 2012]; 0.35 mM for L-valine (pH not specified in the publication, 25°C) [Kochevenko 2012]; 4.92 mM for 4-methyl-2-oxopentanoic acid (pH not specified in the publication, 25°C) [Kochevenko 2012]; 5.52 mM for 3-methyl-2-oxopentanoic acid (pH not specified in the publication, 25°C) [Kochevenko 2012]; 5.58 mM for 3-methyl-2-oxobutanoic acid (pH not specified in the publication, 25°C) [Kochevenko 2012]; 0.14 mM for 3-methyl-2-oxopentanoic acid (SlBCAT4, pH not specified in the publication, 25°C) [Maloney 2010]; 0.15 mM for 3-methyl-2-oxobutanoic acid (SlBCAT6, pH not specified in the publication, 25°C) [Maloney 2010]; 0.16 mM for 3-methyl-2-oxopentanoic acid (SlBCAT6, pH not specified in the publication, 25°C) [Maloney 2010]; 0.19 mM for 3-methyl-2-oxopentanoic acid (SlBCAT3, pH not specified in the publication, 25°C) [Maloney 2010]; 0.19 mM for 3-methyl-2-oxopentanoic acid (SlBCAT5, pH not specified in the publication, 25°C) [Maloney 2010]; 0.2 mM for L-leucine (SlBCAT2, pH not specified in the publication, 25°C) [Maloney 2010]; 0.21 mM for L-leucine (SlBCAT6, pH not specified in the publication, 25°C) [Maloney 2010]; 0.22 mM for 4-methyl-2-oxopentanoic acid (SlBCAT6, pH not specified in the publication, 25°C) [Maloney 2010]; 0.31 mM for L-isoleucine (SlBCAT2, pH not specified in the publication, 25°C) [Maloney 2010]; 0.34 mM for 4-methyl-2-oxopentanoic acid (SlBCAT5, pH not specified in the publication, 25°C) [Maloney 2010]; 0.34 mM for L-isoleucine (SlBCAT6, pH not specified in the publication, 25°C) [Maloney 2010]; 0.35 mM for 4-methyl-2-oxopentanoic acid (SlBCAT3, pH not specified in the publication, 25°C) [Maloney 2010]; 0.37 mM for 3-methyl-2-oxobutanoic acid (SlBCAT4, pH not specified in the publication, 25°C) [Maloney 2010]; 0.41 mM for 4-methyl-2-oxopentanoic acid (SlBCAT4, pH not specified in the publication, 25°C) [Maloney 2010]; 0.43 mM for L-isoleucine (SlBCAT4, pH not specified in the publication, 25°C) [Maloney 2010]; 0.56 mM for L-leucine (SlBCAT1, pH not specified in the publication, 25°C) [Maloney 2010]; 0.57 mM for L-leucine (SlBCAT4, pH not specified in the publication, 25°C) [Maloney 2010]; 0.65 mM for 3-methyl-2-oxobutanoic acid (SlBCAT3, pH not specified in the publication, 25°C) [Maloney 2010]; 0.67 mM for L-isoleucine (SlBCAT1, pH not specified in the publication, 25°C) [Maloney 2010]
KM in Solanum lycopersicum: 1 mM for L-valine (SlBCAT1, pH not specified in the publication, 25°C) [Maloney 2010]; 1.2 mM for 3-methyl-2-oxobutanoic acid (SlBCAT5, pH not specified in the publication, 25°C) [Maloney 2010]; 1.2 mM for L-valine (SlBCAT6, pH not specified in the publication, 25°C) [Maloney 2010]; 1.4 mM for L-valine (SlBCAT2, pH not specified in the publication, 25°C) [Maloney 2010]; 1.4 mM for L-valine (SlBCAT4, pH not specified in the publication, 25°C) [Maloney 2010]; 1.8 mM for L-leucine (SlBCAT5, pH not specified in the publication, 25°C) [Maloney 2010]; 2 mM for L-valine (SlBCAT3, pH not specified in the publication, 25°C) [Maloney 2010]; 2.6 mM for L-valine (SlBCAT5, pH not specified in the publication, 25°C) [Maloney 2010]; 2.7 mM for L-leucine (SlBCAT3, pH not specified in the publication, 25°C) [Maloney 2010]; 3.2 mM for L-isoleucine (SlBCAT5, pH not specified in the publication, 25°C) [Maloney 2010]; 4.9 mM for L-isoleucine (SlBCAT3, pH not specified in the publication, 25°C) [Maloney 2010]; 5.5 mM for 3-methyl-2-oxobutanoic acid (SlBCAT2, pH not specified in the publication, 25°C) [Maloney 2010]; 5.57 mM for 3-methyl-2-oxobutanoic acid (SlBCAT1, pH not specified in the publication, 25°C) [Maloney 2010]; 7.09 mM for 4-methyl-2-oxopentanoic acid (SlBCAT1, pH not specified in the publication, 25°C) [Maloney 2010]; 7.09 mM for 4-methyl-2-oxopentanoic acid (SlBCAT2, pH not specified in the publication, 25°C) [Maloney 2010]; 11.65 mM for 3-methyl-2-oxopentanoic acid (SlBCAT1, pH not specified in the publication, 25°C) [Maloney 2010]; 12.4 mM for 3-methyl-2-oxopentanoic acid (SlBCAT2, pH not specified in the publication, 25°C) [Maloney 2010]
kcat in Solanum lycopersicum: 7.6 s-1 for L-isoleucine (pH not specified in the publication, 25°C) [Kochevenko 2012]; 8.1 s-1 for L-leucine (pH not specified in the publication, 25°C) [Kochevenko 2012]; 23.4 s-1 for 3-methyl-2-oxobutanoic acid (pH not specified in the publication, 25°C) [Kochevenko 2012]; 28.1 s-1 for L-valine (pH not specified in the publication, 25°C) [Kochevenko 2012]; 83.9 s-1 for 3-methyl-2-oxopentanoic acid (pH not specified in the publication, 25°C) [Kochevenko 2012]; 173.8 s-1 for 4-methyl-2-oxopentanoic acid (pH not specified in the publication, 25°C) [Kochevenko 2012]; 3.8 s-1 for L-valine (SlBCAT2, pH not specified in the publication, 25°C) [Maloney 2010]; 7.6 s-1 for L-isoleucine (SlBCAT2, pH not specified in the publication, 25°C) [Maloney 2010]; 8.1 s-1 for L-leucine (SlBCAT2, pH not specified in the publication, 25°C) [Maloney 2010]; 11.7 s-1 for 4-methyl-2-oxopentanoic acid (SlBCAT1, pH not specified in the publication, 25°C) [Maloney 2010]; 15.7 s-1 for L-leucine (SlBCAT6, pH not specified in the publication, 25°C) [Maloney 2010]; 16.3 s-1 for 3-methyl-2-oxopentanoic acid (SlBCAT1, pH not specified in the publication, 25°C) [Maloney 2010]; 17.9 s-1 for L-leucine (SlBCAT4, pH not specified in the publication, 25°C) [Maloney 2010]; 18.4 s-1 for 3-methyl-2-oxopentanoic acid (SlBCAT4, pH not specified in the publication, 25°C) [Maloney 2010]; 20 s-1 for L-isoleucine (SlBCAT4, pH not specified in the publication, 25°C) [Maloney 2010]; 20 s-1 for L-isoleucine (SlBCAT6, pH not specified in the publication, 25°C) [Maloney 2010]; 20.6 s-1 for L-valine (SlBCAT4, pH not specified in the publication, 25°C) [Maloney 2010]; 22.1 s-1 for 3-methyl-2-oxobutanoic acid (SlBCAT5, pH not specified in the publication, 25°C) [Maloney 2010]; 22.7 s-1 for 3-methyl-2-oxopentanoic acid (SlBCAT6, pH not specified in the publication, 25°C) [Maloney 2010]; 23 s-1 for 3-methyl-2-oxobutanoic acid (SlBCAT1, pH not specified in the publication, 25°C) [Maloney 2010]; 23.6 s-1 for 3-methyl-2-oxopentanoic acid (SlBCAT3, pH not specified in the publication, 25°C) [Maloney 2010]; 23.6 s-1 for 3-methyl-2-oxopentanoic acid (SlBCAT5, pH not specified in the publication, 25°C) [Maloney 2010]; 24 s-1 for L-valine (SlBCAT6, pH not specified in the publication, 25°C) [Maloney 2010]; 28.1 s-1 for 4-methyl-2-oxopentanoic acid (SlBCAT3, pH not specified in the publication, 25°C) [Maloney 2010]; 28.7 s-1 for 4-methyl-2-oxopentanoic acid (SlBCAT6, pH not specified in the publication, 25°C) [Maloney 2010]
kcat in Solanum lycopersicum: 35 s-1 for 4-methyl-2-oxopentanoic acid (SlBCAT4, pH not specified in the publication, 25°C) [Maloney 2010]; 39.1 s-1 for L-leucine (SlBCAT1, pH not specified in the publication, 25°C) [Maloney 2010]; 40.8 s-1 for L-isoleucine (SlBCAT1, pH not specified in the publication, 25°C) [Maloney 2010]; 46.5 s-1 for 3-methyl-2-oxobutanoic acid (SlBCAT3, pH not specified in the publication, 25°C) [Maloney 2010]; 50.5 s-1 for L-valine (SlBCAT1, pH not specified in the publication, 25°C) [Maloney 2010]; 54.6 s-1 for 4-methyl-2-oxopentanoic acid (SlBCAT5, pH not specified in the publication, 25°C) [Maloney 2010]; 60.6 s-1 for 3-methyl-2-oxobutanoic acid (SlBCAT4, pH not specified in the publication, 25°C) [Maloney 2010]; 67.6 s-1 for 3-methyl-2-oxopentanoic acid (SlBCAT2, pH not specified in the publication, 25°C) [Maloney 2010]; 84.3 s-1 for 3-methyl-2-oxobutanoic acid (SlBCAT2, pH not specified in the publication, 25°C) [Maloney 2010]; 84.8 s-1 for 4-methyl-2-oxopentanoic acid (SlBCAT2, pH not specified in the publication, 25°C) [Maloney 2010]; 109.8 s-1 for 3-methyl-2-oxobutanoic acid (SlBCAT6, pH not specified in the publication, 25°C) [Maloney 2010]; 111 s-1 for L-valine (SlBCAT3, pH not specified in the publication, 25°C) [Maloney 2010]; 118 s-1 for L-leucine (SlBCAT5, pH not specified in the publication, 25°C) [Maloney 2010]; 121 s-1 for L-leucine (SlBCAT3, pH not specified in the publication, 25°C) [Maloney 2010]; 123 s-1 for L-valine (SlBCAT5, pH not specified in the publication, 25°C) [Maloney 2010]; 163 s-1 for L-isoleucine (SlBCAT5, pH not specified in the publication, 25°C) [Maloney 2010]; 174 s-1 for L-isoleucine (SlBCAT3, pH not specified in the publication, 25°C) [Maloney 2010]
kcat/KM in Solanum lycopersicum: 5 mM-1 s-1 for 3-methyl-2-oxobutanoic acid (pH not specified in the publication, 25°C) [Kochevenko 2012]; 17 mM-1 s-1 for 3-methyl-2-oxopentanoic acid (pH not specified in the publication, 25°C) [Kochevenko 2012]; 25 mM-1 s-1 for L-isoleucine (pH not specified in the publication, 25°C) [Kochevenko 2012]; 38 mM-1 s-1 for 4-methyl-2-oxopentanoic acid (pH not specified in the publication, 25°C) [Kochevenko 2012]; 40 mM-1 s-1 for L-leucine (pH not specified in the publication, 25°C) [Kochevenko 2012]; 80 mM-1 s-1 for L-valine (pH not specified in the publication, 25°C) [Kochevenko 2012]; 1 mM-1 s-1 for 3-methyl-2-oxopentanoic acid (SlBCAT1, pH not specified in the publication, 25°C) [Maloney 2010]; 2 mM-1 s-1 for 4-methyl-2-oxopentanoic acid (SlBCAT1, pH not specified in the publication, 25°C) [Maloney 2010]; 3 mM-1 s-1 for L-valine (SlBCAT2, pH not specified in the publication, 25°C) [Maloney 2010]; 4 mM-1 s-1 for 3-methyl-2-oxobutanoic acid (SlBCAT1, pH not specified in the publication, 25°C) [Maloney 2010]; 6 mM-1 s-1 for 3-methyl-2-oxopentanoic acid (SlBCAT2, pH not specified in the publication, 25°C) [Maloney 2010]; 11 mM-1 s-1 for 4-methyl-2-oxopentanoic acid (SlBCAT2, pH not specified in the publication, 25°C) [Maloney 2010]; 15 mM-1 s-1 for 3-methyl-2-oxobutanoic acid (SlBCAT2, pH not specified in the publication, 25°C) [Maloney 2010]; 15 mM-1 s-1 for L-valine (SlBCAT4, pH not specified in the publication, 25°C) [Maloney 2010]; 20 mM-1 s-1 for 3-methyl-2-oxobutanoic acid (SlBCAT5, pH not specified in the publication, 25°C) [Maloney 2010]; 20 mM-1 s-1 for L-valine (SlBCAT6, pH not specified in the publication, 25°C) [Maloney 2010]; 25 mM-1 s-1 for L-isoleucine (SlBCAT2, pH not specified in the publication, 25°C) [Maloney 2010]; 31 mM-1 s-1 for L-leucine (SlBCAT4, pH not specified in the publication, 25°C) [Maloney 2010]; 36 mM-1 s-1 for L-isoleucine (SlBCAT3, pH not specified in the publication, 25°C) [Maloney 2010]; 40 mM-1 s-1 for L-leucine (SlBCAT2, pH not specified in the publication, 25°C) [Maloney 2010]; 45 mM-1 s-1 for L-leucine (SlBCAT3, pH not specified in the publication, 25°C) [Maloney 2010]; 47 mM-1 s-1 for L-isoleucine (SlBCAT4, pH not specified in the publication, 25°C) [Maloney 2010]; 47 mM-1 s-1 for L-valine (SlBCAT5, pH not specified in the publication, 25°C) [Maloney 2010]; 50 mM-1 s-1 for L-valine (SlBCAT1, pH not specified in the publication, 25°C) [Maloney 2010]; 51 mM-1 s-1 for L-isoleucine (SlBCAT5, pH not specified in the publication, 25°C) [Maloney 2010]
kcat/KM in Solanum lycopersicum: 56 mM-1 s-1 for L-valine (SlBCAT3, pH not specified in the publication, 25°C) [Maloney 2010]; 59 mM-1 s-1 for L-isoleucine (SlBCAT6, pH not specified in the publication, 25°C) [Maloney 2010]; 61 mM-1 s-1 for L-isoleucine (SlBCAT1, pH not specified in the publication, 25°C) [Maloney 2010]; 66 mM-1 s-1 for L-leucine (SlBCAT5, pH not specified in the publication, 25°C) [Maloney 2010]; 70 mM-1 s-1 for L-leucine (SlBCAT1, pH not specified in the publication, 25°C) [Maloney 2010]; 70 mM-1 s-1 for 3-methyl-2-oxobutanoic acid (SlBCAT3, pH not specified in the publication, 25°C) [Maloney 2010]; 75 mM-1 s-1 for L-leucine (SlBCAT6, pH not specified in the publication, 25°C) [Maloney 2010]; 80 mM-1 s-1 for 4-methyl-2-oxopentanoic acid (SlBCAT3, pH not specified in the publication, 25°C) [Maloney 2010]; 85 mM-1 s-1 for 4-methyl-2-oxopentanoic acid (SlBCAT4, pH not specified in the publication, 25°C) [Maloney 2010]; 120 mM-1 s-1 for 3-methyl-2-oxopentanoic acid (SlBCAT3, pH not specified in the publication, 25°C) [Maloney 2010]; 120 mM-1 s-1 for 3-methyl-2-oxopentanoic acid (SlBCAT5, pH not specified in the publication, 25°C) [Maloney 2010]; 130 mM-1 s-1 for 4-methyl-2-oxopentanoic acid (SlBCAT6, pH not specified in the publication, 25°C) [Maloney 2010]; 131 mM-1 s-1 for 3-methyl-2-oxopentanoic acid (SlBCAT4, pH not specified in the publication, 25°C) [Maloney 2010]; 140 mM-1 s-1 for 3-methyl-2-oxopentanoic acid (SlBCAT6, pH not specified in the publication, 25°C) [Maloney 2010]; 160 mM-1 s-1 for 4-methyl-2-oxopentanoic acid (SlBCAT5, pH not specified in the publication, 25°C) [Maloney 2010]; 164 mM-1 s-1 for 3-methyl-2-oxobutanoic acid (SlBCAT4, pH not specified in the publication, 25°C) [Maloney 2010]; 730 mM-1 s-1 for 3-methyl-2-oxobutanoic acid (SlBCAT6, pH not specified in the publication, 25°C) [Maloney 2010]
Specific activity in Solanum lycopersicum: 0.018 µmol/min/mg (L-isoleucine, pH not specified in the publication, 25°C) [Kochevenko 2012]; 0.018 µmol/min/mg (L-leucine, pH not specified in the publication, 25°C) [Kochevenko 2012]; 0.066 µmol/min/mg (3-methyl-2-oxobutanoic acid, pH not specified in the publication, 25°C) [Kochevenko 2012]; 0.066 µmol/min/mg (L-valine, pH not specified in the publication, 25°C) [Kochevenko 2012]; 0.2 µmol/min/mg (3-methyl-2-oxopentanoic acid, pH not specified in the publication, 25°C) [Kochevenko 2012]; 0.41 µmol/min/mg (4-methyl-2-oxopentanoic acid, pH not specified in the publication, 25°C) [Kochevenko 2012]; 0.012 µmol/min/mg (SlBCAT2, substrate L-valine, pH not specified in the publication, 25°C) [Maloney 2010]; 0.018 µmol/min/mg (SlBCAT2, substrate L-isoleucine, pH not specified in the publication, 25°C) [Maloney 2010]; 0.018 µmol/min/mg (SlBCAT2, substrate L-leucine, pH not specified in the publication, 25°C) [Maloney 2010]; 0.03 µmol/min/mg (SlBCAT1, substrate 4-methyl-2-oxopentanoic acid, pH not specified in the publication, 25°C) [Maloney 2010]; 0.036 µmol/min/mg (SlBCAT6, substrate L-leucine, pH not specified in the publication, 25°C) [Maloney 2010]; 0.042 µmol/min/mg (SlBCAT1, substrate 3-methyl-2-oxopentanoic acid, pH not specified in the publication, 25°C) [Maloney 2010]; 0.042 µmol/min/mg (SlBCAT4, substrate L-leucine, pH not specified in the publication, 25°C) [Maloney 2010]; 0.048 µmol/min/mg (SlBCAT4, substrate 3-methyl-2-oxopentanoic acid, pH not specified in the publication, 25°C) [Maloney 2010]; 0.048 µmol/min/mg (SlBCAT4, substrate L-isoleucine, pH not specified in the publication, 25°C) [Maloney 2010]; 0.048 µmol/min/mg (SlBCAT4, substrate L-valine, pH not specified in the publication, 25°C) [Maloney 2010]; 0.048 µmol/min/mg (SlBCAT6, substrate L-isoleucine, pH not specified in the publication, 25°C) [Maloney 2010]; 0.054 µmol/min/mg (SlBCAT5, substrate 3-methyl-2-oxobutanoic acid, pH not specified in the publication, 25°C) [Maloney 2010]; 0.06 µmol/min/mg (SlBCAT1, substrate 3-methyl-2-oxobutanoic acid, pH not specified in the publication, 25°C) [Maloney 2010]; 0.06 µmol/min/mg (SlBCAT3, substrate 3-methyl-2-oxopentanoic acid, pH not specified in the publication, 25°C) [Maloney 2010]; 0.06 µmol/min/mg (SlBCAT5, substrate 3-methyl-2-oxopentanoic acid, pH not specified in the publication, 25°C) [Maloney 2010]; 0.06 µmol/min/mg (SlBCAT6, substrate 3-methyl-2-oxopentanoic acid, pH not specified in the publication, 25°C) [Maloney 2010]
Specific activity in Solanum lycopersicum: 0.06 µmol/min/mg (SlBCAT6, substrate L-valine, pH not specified in the publication, 25°C) [Maloney 2010]; 0.066 µmol/min/mg (SlBCAT3, substrate 4-methyl-2-oxopentanoic acid, pH not specified in the publication, 25°C) [Maloney 2010]; 0.072 µmol/min/mg (SlBCAT6, substrate 4-methyl-2-oxopentanoic acid, pH not specified in the publication, 25°C) [Maloney 2010]; 0.084 µmol/min/mg (SlBCAT4, substrate 4-methyl-2-oxopentanoic acid, pH not specified in the publication, 25°C) [Maloney 2010]; 0.096 µmol/min/mg (SlBCAT1, substrate L-isoleucine, pH not specified in the publication, 25°C) [Maloney 2010]; 0.096 µmol/min/mg (SlBCAT1, substrate L-leucine, pH not specified in the publication, 25°C) [Maloney 2010]; 0.114 µmol/min/mg (SlBCAT3, substrate 3-methyl-2-oxobutanoic acid, pH not specified in the publication, 25°C) [Maloney 2010]; 0.12 µmol/min/mg (SlBCAT1, substrate L-valine, pH not specified in the publication, 25°C) [Maloney 2010]; 0.132 µmol/min/mg (SlBCAT5, substrate 4-methyl-2-oxopentanoic acid, pH not specified in the publication, 25°C) [Maloney 2010]; 0.15 µmol/min/mg (SlBCAT4, substrate 3-methyl-2-oxobutanoic acid, pH not specified in the publication, 25°C) [Maloney 2010]; 0.17 µmol/min/mg (SlBCAT2, substrate 3-methyl-2-oxopentanoic acid, pH not specified in the publication, 25°C) [Maloney 2010]; 0.21 µmol/min/mg (SlBCAT2, substrate 3-methyl-2-oxobutanoic acid, pH not specified in the publication, 25°C) [Maloney 2010]; 0.21 µmol/min/mg (SlBCAT2, substrate 4-methyl-2-oxopentanoic acid, pH not specified in the publication, 25°C) [Maloney 2010]; 0.264 µmol/min/mg (SlBCAT3, substrate L-valine, pH not specified in the publication, 25°C) [Maloney 2010]; 0.276 µmol/min/mg (SlBCAT6, substrate 3-methyl-2-oxobutanoic acid, pH not specified in the publication, 25°C) [Maloney 2010]; 0.282 µmol/min/mg (SlBCAT5, substrate L-leucine, pH not specified in the publication, 25°C) [Maloney 2010]; 0.288 µmol/min/mg (SlBCAT3, substrate L-leucine, pH not specified in the publication, 25°C) [Maloney 2010]; 0.294 µmol/min/mg (SlBCAT5, substrate L-valine, pH not specified in the publication, 25°C) [Maloney 2010]; 0.39 µmol/min/mg (SlBCAT5, substrate L-isoleucine, pH not specified in the publication, 25°C) [Maloney 2010]; 0.414 µmol/min/mg (SlBCAT3, substrate L-isoleucine, pH not specified in the publication, 25°C) [Maloney 2010]
Localisation in Solanum lycopersicum: cytosol [Maloney 2010]; mitochondrion [Maloney 2010]; plastid [Maloney 2010]; vacuole [Maloney 2010]
Source tissue in Solanum lycopersicum: flower [Kochevenko 2012]; fruit [Kochevenko 2012, Maloney 2010]; leaf [Kochevenko 2012, Maloney 2010]; shoot [Kochevenko 2012]; fruit (mature green fruit) [Maloney 2010]; inflorescence [Maloney 2010]
Cloning in Solanum lycopersicum: glutathione S-transferase tagged protein expressed in Escherichia coli BL21(DE3) [Kochevenko 2012]; His-tagged protein expressed in Escherichia coli BL21(DE3), E-GFP fusion protein expressed in Nicotiana benthamiana [Maloney 2010]; His-tagged protein expressed in Escherichia coli BL21(DE3), E-GFP fusion protein expressed in Nicotiana benthamiana, glutathione S-transferase tagged protein expressed in Escherichia coli [Maloney 2010]
Purification in Solanum lycopersicum: TALON Affinity Purification Resin or Glutathione-Superflow Resin [Kochevenko 2012]; TALON Affinity Purification Resin [Maloney 2010]; TALON Affinity Purification Resin, Glutathione-Superflow Resin [Maloney 2010]
Names used in Solanum lycopersicum: BCAT7 [Kochevenko 2012]; branched-chain aminotransferase 7 [Kochevenko 2012]; branched-chain amino acid aminotransferase 1 [Maloney 2010]; branched-chain amino acid aminotransferase 2 [Maloney 2010]; branched-chain amino acid aminotransferase 3 [Maloney 2010]; branched-chain amino acid aminotransferase 4 [Maloney 2010]; branched-chain amino acid aminotransferase 5 [Maloney 2010]; branched-chain amino acid aminotransferase 6 [Maloney 2010]; SlBCAT1 [Maloney 2010]; SlBCAT2 [Maloney 2010]; SlBCAT3 [Maloney 2010]; SlBCAT4 [Maloney 2010]; SlBCAT5 [Maloney 2010]; SlBCAT6 [Maloney 2010]

References:
[Schadewaldt 1995] Schadewaldt, P.; Wendel, U.; Hammen, H.W. Human branched-chain L-amino acid aminotransferase: activity and subcellular localization in cultured skin fibroblasts (1995), Amino Acids, 9, 147-160.
[Hutson 1998] Hutson, S.M.; Berkich, D.; Drown, P.; Xu, B.; Aschner, M.; LaNoue, K.F. Role of branched-chain aminotransferase isoenzymes and gabapentin in neurotransmitter metabolism (1998), J. Neurochem., 71, 863-874.
[Conway 2000] Conway, M.E.; Hutson, S.M. Mammalian branched-chain aminotransferases (2000), Methods Enzymol., 324, 355-365.
[Cooper 2002] Cooper, A.J.; Conway, M.; Hutson, S.M. A continuous 96-well plate spectrophotometric assay for branched-chain amino acid aminotransferases (2002), Anal. Biochem., 308, 100-105.
[Conway 2003] Conway, M.E.; Yennawar, N.; Wallin, R.; Poole, L.B.; Hutson, S.M. Human mitochondrial branched chain aminotransferase: structural basis for substrate specificity and role of redox active cysteines (2003), Biochim. Biophys. Acta, 1647, 61-65.
[Cooper 2003] Cooper, A.J.; Bruschi, S.A.; Conway, M.; Hutson, S.M. Human mitochondrial and cytosolic branched-chain aminotransferases are cysteine S-conjugate beta-lyases, but turnover leads to inactivation (2003), Biochem. Pharmacol., 65, 181-192.
[Hu 2006] Hu, L.Y.; Boxer, P.A.; Kesten, S.R.; Lei, H.J.; Wustrow, D.J.; Moreland, D.W.; Zhang, L.; Ahn, K.; Ryder, T.R.; Liu, X.; Rubin, J.R.; Fahnoe, K.; Carroll, R.T.; Dutta, S.; Fahnoe, D.C.; Probert, A.W.; Roof, R.L.; Rafferty, M.F.; Kostlan, C.R.; Scholten, J.D.; Hood, M.; Ren, X.D.; Schielke, G.P.; Su, T.Z.; Taylor, C.P.; Mi, M.i.s. The design and synthesis of human branched-chain amino acid aminotransferase inhibitors for treatment of neurodegenerative diseases (2006), Bioorg. Med. Chem. Lett., 16, 2337-2340.
[Yennawar 2006] Yennawar, N.H.; Islam, M.M.; Conway, M.; Wallin, R.; Hutson, S.M. Human mitochondrial branched chain aminotransferase isozyme: structural role of the CXXC center in catalysis (2006), J. Biol. Chem., 281, 39660-39671.
[Brosnan 2006] Brosnan, J.T.; Brosnan, M.E. Branched-chain amino acids: enzyme and substrate regulation (2006), J. Nutr., 136, 207S-211S.
[Conway 2008] Conway, M.E.; Coles, S.J.; Islam, M.M.; Hutson, S.M. Regulatory control of human cytosolic branched-chain aminotransferase by oxidation and S-glutathionylation and its interactions with redox sensitive neuronal proteins (2008), Biochemistry, 47, 5465-5479.
[Hutson 2009] Hutson, S.M.; Poole, L.B.; Coles, S.; Conway, M.E. Redox regulation and trapping sulfenic acid in the peroxide-sensitive human mitochondrial branched chain aminotransferase (2009), Methods Mol. Biol., 476, 135-148.
[Caballero 2009] Caballero, J.; Vergara-Jaque, A.; Fernandez, M.; Coll, D. Docking and quantitative structure-activity relationship studies for sulfonyl hydrazides as inhibitors of cytosolic human branched-chain amino acid aminotransferase (2009), Mol. Divers., 13, 493-500.
[Coles 2012] Coles, S.J.; Hancock, J.T.; Conway, M.E. Differential redox potential between the human cytosolic and mitochondrial branched-chain aminotransferase (2012), Acta Biochim. Biophys. Sin. (Shanghai), 44, 172-176.
[Hull 2012] Hull, J.; Hindy, M.E.; Kehoe, P.G.; Chalmers, K.; Love, S.; Conway, M.E. Distribution of the branched chain aminotransferase proteins in the human brain and their role in glutamate regulation (2012), J. Neurochem., 123, 997-1009.
[Kochevenko 2012] Kochevenko, A.; Klee, H.J.; Fernie, A.R.; Araujo, W.L. Molecular identification of a further branched-chain aminotransferase 7 (BCAT7) in tomato plants (2012), J. Plant Physiol., 169, 437-443.
[Maloney 2010] Maloney, G.S.; Kochevenko, A.; Tieman, D.M.; Tohge, T.; Krieger, U.; Zamir, D.; Taylor, M.G.; Fernie, A.R.; Klee, H.J. Characterization of the branched-chain amino acid aminotransferase enzyme family in tomato (2010), Plant Physiol., 153, 925-936.
[Pereboom 2014] Pereboom, T.; Bondt, A.; Pallaki, P.; Klasson, T.; Goos, Y.; Essers, P.; Groot Koerkamp, M.; Gazda, H.; Holstege, F.; Costa, L.; MacInnes, A. Translation of branched-chain aminotransferase-1 transcripts is impaired in cells haploinsufficient for ribosomal protein genes (2014), Exp. Hematol., 42, 394-403.
[Roncador 2013] Roncador, A.; Oppici, E.; Montioli, R.; Maset, F.; Cellini, B. TAT-Mediated delivery of human alanine:glyoxylate aminotransferase in a cellular model of primary hyperoxaluria type I (2013), Int. J. Pept. Res. Ther., 19, 175-184.
[Wang 2015] Wang, X.L.; Li, C.J.; Xing, Y.; Yang, Y.H.; Jia, J.P. Hypervalinemia and hyperleucine-isoleucinemia caused by mutations in the branched-chain-amino-acid aminotransferase gene (2015), J. Inherit. Metab. Dis., 38, 855-861.
[Herbert 2020] Herbert, D.; Gibbs, S.; Riddick, A.; Conway, M.; Dong, M. Crystal structure of an oxidized mutant of human mitochondrial branched-chain aminotransferase (2020), Acta Crystallogr. Sect. F, 76, 14-19 .
[Conway 2020] Conway, M.E. Emerging moonlighting functions of the branched-chain aminotransferase proteins (2020), Antioxid. Redox Signal., 34, 1048-1067.
[Zhang 2017] Zhang, L.; Han, J. Branched-chain amino acid transaminase 1 (BCAT1) promotes the growth of breast cancer cells through improving mTOR-mediated mitochondrial biogenesis and function (2017), Biochem. Biophys. Res. Commun., 486, 224-231 .
[Anderson 2017] Anderson, L.C.; Hakansson, M.; Walse, B.; Nilsson, C.L. Intact protein analysis at 21 tesla and X-ray crystallography define structural differences in single amino acid variants of human mitochondrial branched-chain amino acid aminotransferase 2 (BCAT2) (2017), J. Am. Soc. Mass Spectrom., 28, 1796-1804 .
[Borthwick 2016] Borthwick, J.A.; Ancellin, N.; Bertrand, S.M.; Bingham, R.P.; Carter, P.S.; Chung, C.W.; Churcher, I.; Dodic, N.; Fournier, C.; Francis, P.L.; Hobbs, A.; Jamieson, C.; Pickett, S.D.; Smith, S.E.; Somers, D.O.; Spitzfaden, C.; Suckling, C.J.; Young, R.J. Structurally diverse mitochondrial branched chain aminotransferase (BCATm) leads with varying binding modes identified by fragment screening (2016), J. Med. Chem., 59, 2452-2467 .